Androgens
Macaca mulatta, Comparative Toxicogenomics Database, MeSH D000728

Effects on cell and tissue processes:
- [Dibutyl Phthalate results in decreased seminal vesicle development] which results in decreased abundance of Androgens, in Testis (PMID 25450860)
